Complex: CCT complex (chaperonin containing TCP1 complex, CCT6A variant), testis specific
Organism: Bos taurus
Source: CORUM 5.0

Subunits:
CCT2
CCT3
CCT4
CCT5
CCT6A
CCT7
CCT8
TCP1